Mustard Gas
Oryctolagus cuniculus, Comparative Toxicogenomics Database, MeSH D009151

Mustard Gas results in increased expression of protein:
- CCL2, CXCL8, IL1B (PMID 9187966)
- SELE, VCAM1 (PMID 8975870)

Mustard Gas results in increased expression of mRNA:
- CCL2, CXCL1, CXCL8, IL1B (PMID 8796382)

Mustard Gas results in decreased expression of protein:
- ICAM1 (PMID 8975870)

Interactions in context:
- Mustard Gas results in increased alkylation of and results in decreased activity of CKM protein (PMID 34396457)

Effects on cell and tissue processes:
- Mustard Gas results in increased protein alkylation, in Cell-Free System (PMID 34396457)
- [Mustard Gas results in increased protein alkylation] which results in increased alkylation of Cysteine, in Cell-Free System (PMID 34396457)
- [Mustard Gas results in increased protein alkylation] which results in increased alkylation of Methionine, in Cell-Free System (PMID 34396457)
- [[Mustard Gas results in increased protein alkylation] which results in increased alkylation of Methionine] which results in decreased activity of CKM protein, in Cell-Free System (PMID 34396457)
